CAMP: pathway-derived functional interactions
Reactome functional interaction network. Organism: Homo sapiens.

- CAMP is acted on by [catalysis] PRTN3.